fluvalinate
Apis mellifera, Comparative Toxicogenomics Database, MeSH C034227

Effects on cell and tissue processes:
- fluvalinate results in decreased antennal morphogenesis, in Arthropod Antennae (PMID 31813703)
- fluvalinate results in decreased gland morphogenesis, in Exocrine Glands, Acinar Cells (PMID 31813703)
- fluvalinate results in increased negative regulation of multicellular organism growth, in Body Regions (PMID 31813703)
